Upk2 (MGI:MGI:98913)
Organism: Mus musculus
Type: Gene Ontology causal activity model

Other statements:
- Upk2 (located in apical plasma membrane) [direct assay: PMID 8175808]